COG3533 (SEED subsystem)

Functional roles, each with the reactions it catalyses.

Ribulokinase (EC 2.7.1.16)
  ATP + D-Ribulose <=> ADP + H+ + D-Ribulose5-phosphate (rxn01114)
  ATP + L-Ribulose <=> ADP + H+ + L-ribulose-5-phosphate (rxn01763)
L-2-keto-3-deoxyarabonate dehydratase (EC 4.2.1.43)
  2-dehydro-3-deoxy-L-arabinonate => H2O + 2,5-Dioxopentanoate (rxn01633)
2-ketoglutaric semialdehyde dehydrogenase (EC 1.2.1.26)
  H2O + NADP + 2,5-Dioxopentanoate => NADPH + 2-Oxoglutarate + 2 H+ (rxn00196)
Alpha-galactosidase (EC 3.2.1.22)
  H2O + Melibiose => D-Glucose + Galactose (rxn00817)
  H2O + Melitose <=> Sucrose + Galactose (rxn00818)
  H2O + Stachyose <=> Galactose + Melitose (rxn02596)
  H2O + Manninotriose <=> Galactose + Melibiose (rxn03838)
Arabinose-proton symporter
  H+ [outside] + L-Arabinose [outside] <=> H+ [inside] + L-Arabinose [inside] (rxn05500)
  H+ [outside] + Galactose [outside] <=> H+ [inside] + Galactose [inside] (rxn05566)
  H+ [outside] + Xylose [outside] <=> H+ [inside] + Xylose [inside] (rxn05671)
Alpha-N-arabinofuranosidase (EC 3.2.1.55)
  3 H2O + Arabinan <=> 3 L-Arabinose (rxn09988)
Alpha-N-arabinofuranosidase 2 (EC 3.2.1.55)
  3 H2O + Arabinan <=> 3 L-Arabinose (rxn09988)
L-arabinose 1-dehydrogenase (EC 1.1.1.46)
  NAD + L-Arabinose <=> NADH + H+ + L-Arabinono-1,4-lactone (rxn01289)
L-arabinolactonase (EC 3.1.1.15)
  H2O + L-Arabinono-1,4-lactone => H+ + L-Arabinonate (rxn01830)
L-arabonate dehydratase (EC 4.2.1.25)
  L-Arabinonate => H2O + 2-Dehydro-3-deoxy-D-pentonate (rxn01828)
L-arabinose isomerase (EC 5.3.1.4)
  L-Arabinose <=> L-Ribulose (rxn01292)
L-ribulose-5-phosphate 4-epimerase (EC 5.1.3.4)
  L-ribulose-5-phosphate <=> D-Xylulose5-phosphate (rxn04082)
Predicted rhamnose oligosaccharide ABC transport system, permease component
  H2O [inside] + ATP [inside] + Maltose [outside] => ADP [inside] + Phosphate [inside] + H+ [inside] + Maltose [inside] (rxn05170)
  H2O [inside] + ATP [inside] + LACT [outside] => ADP [inside] + Phosphate [inside] + H+ [inside] + LACT [inside] (rxn05598)
Alpha-arabinosides ABC transport system, permease protein 1
  H2O [inside] + ATP [inside] + L-Arabinose [outside] => ADP [inside] + Phosphate [inside] + H+ [inside] + L-Arabinose [inside] (rxn05173)
Alpha-arabinosides ABC transport system, permease protein 2
  H2O [inside] + ATP [inside] + L-Arabinose [outside] => ADP [inside] + Phosphate [inside] + H+ [inside] + L-Arabinose [inside] (rxn05173)
L-arabinose transport ATP-binding protein AraG (TC 3.A.1.2.2)
  H2O [inside] + ATP [inside] + L-Arabinose [outside] => ADP [inside] + Phosphate [inside] + H+ [inside] + L-Arabinose [inside] (rxn05173)
L-arabinose transport system permease protein (TC 3.A.1.2.2)
  H2O [inside] + ATP [inside] + L-Arabinose [outside] => ADP [inside] + Phosphate [inside] + H+ [inside] + L-Arabinose [inside] (rxn05173)
L-arabinose-binding periplasmic protein precursor AraF (TC 3.A.1.2.2)
  H2O [inside] + ATP [inside] + L-Arabinose [outside] => ADP [inside] + Phosphate [inside] + H+ [inside] + L-Arabinose [inside] (rxn05173)

Class: Experimental Subsystems > Plant-Prokaryote DOE project